Curated chemical-gene interactions, Comparative Toxicogenomics Database
Organism: Mus musculus

Interactions in context:
- the compound inhibits the reaction [[Lipopolysaccharides co-treated with Adenosine Triphosphate] results in increased cleavage of and results in increased secretion of IL1B protein] (PMID 26819091)

Compound: N-acetyl-tyrosyl-valyl-alanyl-aspartyl chloromethyl ketone (MeSH C098738)
